Molecular hydrogen alleviating IBD and intestinal injury
Molecular Hydrogen Therapy: Mechanisms, Delivery Methods, Preventive, and Therapeutic Application. Jiayi Jin, et al. MedComm (2020). 2025 May;6(5). PMC12035766, F3

Mechanisms of molecular hydrogen alleviating IBD and intestinal injury. This illustration summarizes the process of hydrogen therapy for IBD and the key molecules and targets involved in the regulation process. Hydrogen promotes the metabolism of dietary fiber into SCFAs by GM, and the resulting SCFAs are absorbed into the colon via monocarboxylic acid transport proteins, ultimately providing energy to cells in the form of ATP. Bacterial toxins activate TLR expression which further activates and phosphorylates NF‐κB, promoting the release of inflammatory factors such as TNF‐α, IL‐6, IL‐1β, and so on, while NF‐κB translocates from cytoplasm to nucleus inducing transcriptional activation NLRP3 inflammatory vesicles leading to increased expression inflammatory factors as well as activation NLRP3 inflammasome producing reactive oxygen species (ROS). ROS overload is thought to be involved in IBD pathogenesis. Hydrogen not only directly inhibits ROS generation but also inhibits the NF‐kB signaling pathway, thus suppressing oxidative stress and inhibiting the release of proinflammatory factors. Moreover, hydrogen administration resulted in a significant decrease in the expression of eIF2 α, ATF4, XBP1s, and CHOP proteins, that is, hydrogen‐inhibiting endoplasmic reticulum stress. As there is an accumulation of M1‐like macrophages in the diseased area of IBD patients, which produce proinflammatory cytokines such as TNF‐α, IL‐6, IL‐1β, ROS, and so on, which perpetuate inflammatory damage to the intestinal mucosa, hydrogen administration reduces the level of TNF‐α, thus slowing down intestinal damage caused by IBD

Candidate Homo sapiens genes, from OCR of the figure and alias matching: ATF4, XBP1, ECT, APC, GSDMD, IFNG
